Organism: Nitrobacter hamburgensis (strain DSM 10229 / NCIMB 13809 / X14)

Member: Ubiquinone/menaquinone biosynthesis C-methyltransferase UbiE, gene ubiE (Nham_0049), UniProt Q1QS47, EC 2.1.1.163, 2.1.1.201
  a 2-demethylmenaquinol + S-adenosyl-L-methionine = a menaquinol + S-adenosyl-L-homocysteine + H(+) [RHEA:42640]
  a 2-methoxy-6-(all-trans-polyprenyl)benzene-1,4-diol + S-adenosyl-L-methionine = a 5-methoxy-2-methyl-3-(all-trans-polyprenyl)benzene-1,4-diol + S-adenosyl-L-homocysteine + H(+) [RHEA:28286]
  Evidence for the pathway: by sequence model

Pathway: ubiquinone biosynthesis (cofactor biosynthesis) in Nitrobacter hamburgensis (strain DSM 10229 / NCIMB 13809 / X14).
